Reaction: acetyl-CoA (MNXM1104266) + ethanol (MNXM1108092) = CoA (MNXM727276) + Acetic ester (MNXM729090)
Not balanced or not checked.

The same reaction in each source database:
- ModelSEED: Acetyl-CoA + Ethanol = CoA + Acetic ester

Names: Alcohol Acetyltransferase (ethanol); OHACT1

Source identifiers: ModelSEED rxn13367
MetaNetX MNXR145839
